Proposed model illustrating how the Nrf2/Slc7a11 axis protects motor neurons from poly-GR-associated ferroptotic vulnerability
Poly-GR promotes ferroptosis-associated vulnerability in C9orf72-ALS. Chun-Yu Lin, et al. Cell Biosci. 2026;16(NA). PMC13262458, F9

Proposed model illustrating how the Nrf2/Slc7a11 axis protects motor neurons from poly-GR-associated ferroptotic vulnerability. Poly-GR expression increases ferrous iron accumulation and lipid peroxidation, thereby sensitizing motor neurons to ferroptotic stimuli and contributing to cell death. Activation of the Nrf2/Slc7a11 antioxidant pathway enhances cystine import and glutathione synthesis, limiting iron-dependent oxidative damage and reducing susceptibility to ferroptotic stress. Together, these findings support a model in which the Nrf2/Slc7a11 axis functions as a protective barrier against poly-GR-induced ferroptotic vulnerability in motor neurons
